Data on one enzyme class from the literature (BRENDA)
Reaction: cyclohexane-1-carbonyl-CoA + electron-transfer flavoprotein = cyclohex-1-ene-1-carbonyl-CoA + reduced electron-transfer flavoprotein

Kung, J.; Seifert, J.; von Bergen, M.; Bolla, M. Cyclohexanecarboxyl-coenzyme a (CoA) and cyclohex-1-ene-1-carboxyl-CoA dehydrogenases, two enzymes involved in the fermentation of benzoate and crotonate in Syntrophus aciditrophicus (2013), J. Bacteriol., 195, 3193-3200.
Organisms: Syntrophus aciditrophicus, Syntrophus aciditrophicus SB
Natural substrates and products: cyclohexane-1-carbonyl-CoA + ferricenium hexafluorophosphate -> cyclohex-1-ene-1-carbonyl-CoA + ferrocenium hexafluorophosphate [Syntrophus aciditrophicus, Syntrophus aciditrophicus SB]
Cofactors: FAD [Syntrophus aciditrophicus]
Inhibitors (-): cyclohex-1-ene-1-carbonyl-CoA [Syntrophus aciditrophicus]
Ki: 0.049 mM for cyclohex-1-ene-1-carbonyl-CoA (at pH 7.0 and 30°C) [Syntrophus aciditrophicus]
KM: 0.022 mM for cyclohexane-1-carbonyl-CoA (at pH 7.0 and 30°C) [Syntrophus aciditrophicus]
Specific activity: 2.1 µmol/min/mg (cell extract, at pH 7.0 and 30°C) [Syntrophus aciditrophicus]; 52 µmol/min/mg (after 25fold purification, at pH 7.0 and 30°C) [Syntrophus aciditrophicus]
Subunits: homotetramer (4 * 42000, calculated from amino acid sequence) [Syntrophus aciditrophicus]
Molecular weight: 42000 Da (4 * 42000, calculated from amino acid sequence) [Syntrophus aciditrophicus]; 150000 Da (recombinant enzyme, gel filtration) [Syntrophus aciditrophicus]; 155000 Da (native enzyme, gel filtration) [Syntrophus aciditrophicus]
Cloning: expressed in Escherichia coli BL 21 Star(DE3) OneShot cells [Syntrophus aciditrophicus]
Purification: octyl Sepharose column chromatography, hydroxyapatite column chromatography, and Mono Q ion exchange column chromatography [Syntrophus aciditrophicus]

Kung, J.W.; Meier, A.K.; Mergelsberg, M.; Boll, M. Enzymes involved in a novel anaerobic cyclohexane carboxylic acid degradation pathway (2014), J. Bacteriol., 196, 3667-3674 .
Organisms: Geobacter metallireducens, Geobacter metallireducens DSM 7210
Substrates and products: cyclohex-3-ene-1-carboxyl-CoA + ferricenium hexafluorophosphate -> cyclohexa-1,3-diene-1-carboxyl-CoA + ferrocenium hexafluorophosphate [Geobacter metallireducens, Geobacter metallireducens DSM 7210]; cyclohexane-1-carbonyl-CoA + ferricenium hexafluorophosphate -> cyclohex-1-ene-1-carbonyl-CoA + ferrocenium hexafluorophosphate [Geobacter metallireducens, Geobacter metallireducens DSM 7210]; product is not further dehydrogenated to form cyclohex-1,5-diene-1-carbonyl-CoA. No substrates: 6-hydroxycyclohex-1-ene-1-carboxyl-CoA, cyclohex-2-ene-1-carboxyl-CoA, butanoyl-CoA, crotonyl-CoA, isobutyryl-CoA, glutaryl-CoA, or succinyl-CoA [Geobacter metallireducens, Geobacter metallireducens DSM 7210]
KM: 0.005 mM for cyclohexane-1-carbonyl-CoA (pH 6.8, 30°C) [Geobacter metallireducens]
Specific activity: 29 µmol/min/mg (pH 6.8, 30°C) [Geobacter metallireducens]
Function: physiological function (Geobacter metallireducens grows exponentially with cyclohexane carboxylic acid as the sole carbon source and nitrate as a terminal electron acceptor. Cyclohexane carboxylic acid degradation involves its activation by a succinyl-CoA-dependent CoA transferase followed by the oxidation to cyclohexadienoyl-CoA by cyclohexanoyl-CoA- and cyclohex-1-ene-1-carboxyl-CoA dehydrogenase activities) [Geobacter metallireducens]
Subunits: x * 41200,SDS-PAGE, recombinant protein with His-tag [Geobacter metallireducens]

Enzyme: EC 1.3.8.11: cyclohexane-1-carbonyl-CoA dehydrogenase (electron-transfer flavoprotein).
Class: Oxidoreductases > Acting on the CH-CH group of donors > With a flavin as acceptor
Synonyms: ChCoA dehydrogenase, cyclohexanecarboxyl-CoA dehydrogenase, Gmet_3307
BRENDA pathways: benzoyl-CoA degradation
MetaCyc pathways: benzoate fermentation (to acetate and cyclohexane carboxylate); crotonate fermentation (to acetate and cyclohexane carboxylate); cyclohexane-1-carboxylate degradation (anaerobic)
Kung 2013, Names used: ChCoA dehydrogenase [Syntrophus aciditrophicus]; cyclohexanecarboxyl-CoA dehydrogenase [Syntrophus aciditrophicus]
Kung 2014, Protein: Gmet_3307 (Q39QF4) [Geobacter metallireducens, Geobacter metallireducens DSM 7210]
Kung 2014, Names used: Gmet_3307 [Geobacter metallireducens]